Cab39l: innate immunity interactions
Curated in InnateDB. Organism: Mus musculus.

Cab39l interacts with Irf8 (physical association; Cab39l dna). chromatin immunoprecipitation array, macrophage, ascites, PMID 21731497